OTOR (Homo sapiens): relations recorded in Comparative Toxicogenomics Database

OTOR is affected by 2,3,7,8-tetrachlorodibenzodioxine [PMID 20106945, 21632981, 33387578]; 2-palmitoylglycerol [PMID 37199045]; all-trans-retinoic acid [PMID 23724009]; benzo[a]pyrene [PMID 27901495].